Organism: Homo sapiens
Source: OmniPath curated transcription factor targets

Targets, with the resources that list them (4):
- MTOR (mechanistic target of rapamycin kinase): KEGG
- EIF4EBP2 (eukaryotic translation initiation factor 4E binding protein 2): KEGG
- STAT1 (signal transducer and activator of transcription 1): KEGG
- GSK3B (glycogen synthase kinase 3 beta): KEGG

Transcription factor: IGFALS (insulin like growth factor binding protein acid labile subunit)
